KeumKruseKimHilleSuh_2016SAD (Virtual Cell model, repository virtualcell/vcdb)

cloned from 'KeumKruseKimHilleSuh_2016' owned by user hillelab
cloned from 'FalkenburgerDicksonHille2013_VSP-ramp_v3' owned by user mkruse
cloned from 'FalkenburgerDicksonHille2013' owned by user hillelab
cloned from 'FDH2011' owned by user bfalken
model published as Falkenburger, Jensen, Hille, Journal of General Physiology, Feb. 2010. 
Application of Oxo-M is from t=100-130 s.
Activation of VSP is from t =100-102 s.

Compartments: EX; Ca_store; C; M; ERM

Species
- IP3_pipette [EX]: initial 0
- PI4P_M [M]: initial 4000
- PH_YFP_PIP2_M [M]: initial 0
- KCNQ_M [M]: initial 4
- inactiveIP3R [ERM]: initial 0
- IP3_PH_YFP_C [C]: initial 0
- PI_M [M]: initial 140000
- RLG_GDP_M [M]: initial 0
- RL_M [M]: initial 0
- GaGTP_PLC_M [M]: initial 0
- GaGTP_M [M]: initial 0
- RLGbeta_M [M]: initial 0
- Gbeta_M [M]: initial 0
- C1_dom_C [C]: initial 0
- K_C [C]: initial 100000
- Ca_C [C]: initial 0.13
- RGbeta_M [M]: initial 0
- R_M [M]: initial 500
- noninactiveIP3R [ERM]: initial 1
- boundPIP2_M [M]: initial (( - 1.0 + foldPIP2) * PIP2_M)
- IP3_LibraVIII_C [C]: initial 0
- LibraVIII_C [C]: initial 0
- G_GDP_M [M]: initial 40
- RG_GDP_M [M]: initial 0
- Ga_GDP_M [M]: initial 0
- DAG_M [M]: initial 13
- oxoM_EX [EX]: initial 0
- PA_2AG_M [M]: initial 0
- PLC_M [M]: initial 10
- PH_YFP_C [C]: initial 0
- PIP2_M [M]: initial 5000
- OxoM_conc_EX [EX]: initial 10
- Ca_Fura4F_C [C]: initial 0
- Ca_Ca_store [Ca_store]: initial 400
- Fura4F_C [C]: initial 0
- IP3_C [C]: initial 0.02
- Palk_C1 [C]: initial 1
- Palk_C2 [C]: initial 0
- Palk_C3 [C]: initial 0
- Palk_O4 [C]: initial 0
- C1_DAG_M [M]: initial 0
- GaGDP_PLC_M [M]: initial 0
- K_EX [EX]: initial 0
- KCNQ_PIP2_M [M]: initial 0
- PIP3 [M]: initial 1338
- PI3_4_P2 [M]: initial 22
- TAPP1_dom_C [C]: initial 0
- TAPP1_PI34P2_M [M]: initial 0
- PH_Btk_dom_C [C]: initial 0
- PH_Btk_PIP3_M [M]: initial 0
- P4M_dom_C [C]: initial 0
- P4M_PI4P_M [M]: initial 0
- PI4P_VSPbound [M]: initial 0

Reactions
1. Cabind_Fura4F: Ca_C [C] + Fura4F_C [C] <=> Ca_Fura4F_C [C]
   rate = (((Kf * Ca_C) * Fura4F_C) - (Kr * Ca_Fura4F_C))
   with Kf = speed_Ca_Fura4F s-1.uM-1, Kr = (speed_Ca_Fura4F * kd_Fura4F) s-1, speed_Ca_Fura4F = 10 uM-1.s-1, kd_Fura4F = 0.77 uM
   in C
2. IP3_LibraVIII: LibraVIII_C [C] + IP3_C [C] <=> IP3_LibraVIII_C [C]
   rate = (((Kf * LibraVIII_C) * IP3_C) - (Kr * IP3_LibraVIII_C))
   with Kf = speed_LibraVIII s-1.uM-1, Kr = (speed_LibraVIII * KD_LibraVIII) s-1, speed_LibraVIII = 1 uM-1.s-1, KD_LibraVIII = 0.5 uM
   in C
3. PLC_on_PI4P: PI4P_M [M] <=> DAG_M [M]
   modifier: GaGTP_PLC_M [M] (raises the rate)
   rate = (PI4P_M * PLC_efficiency_PIP * (PLC_basal + (GaGTP_PLC_M * K_plc)))
   with PLC_efficiency_PIP = 1 1
   in M
4. NE_RG: RG_GDP_M [M] <=> GaGTP_M [M] + RGbeta_M [M]
   rate = ((Kf * RG_GDP_M) - ((Kr * GaGTP_M) * RGbeta_M))
   with Kf = 1.5e-05 s-1, Kr = 0 um2.s-1.molecules-1
   in M
5. L1: oxoM_EX [EX] + R_M [M] <=> RL_M [M]
   rate = (((Kf * oxoM_EX) * R_M) - (Kr * RL_M))
   with Kf = KfL1 s-1.uM-1, Kr = KrL1 s-1
   in M
6. h_reaction_IP3Rinactivation: noninactiveIP3R [ERM] <=> inactiveIP3R [ERM]
   modifier: Ca_C [C]
   rate = - ((KD_inh_Ca_IP3R - ((Ca_C + KD_inh_Ca_IP3R) * h)) * Kon_Ca_IP3R)
   with KD_inh_Ca_IP3R = 0.2 uM, Kon_Ca_IP3R = 2.7 molecules.um-2.uM-1.s-1
   in ERM
7. PIP5K_5Pase: PI4P_M [M] <=> PIP2_M [M]
   rate = ((Kf * PI4P_M) - (Kr * PIP2_M))
   with Kf = (0.05 * foldPIP2) s-1, Kr = (0.036 * foldPIP2) s-1
   in M
8. NE_G: G_GDP_M [M] <=> GaGTP_M [M] + Gbeta_M [M]
   rate = ((Kf * G_GDP_M) - ((Kr * GaGTP_M) * Gbeta_M))
   with Kf = 1.5e-05 s-1, Kr = 0 um2.s-1.molecules-1
   in M
9. GTPase_Ga: GaGTP_M [M] <=> Ga_GDP_M [M]
   rate = (Kf * GaGTP_M)
   with Kf = 0.026 s-1
   in M
10. IP3deg_Palk: IP3_C [C] => (nothing)
   modifier: Ca_C [C]
   rate = (Kf * IP3_C)
   with Kf = (r_Palk_IP3ase * (k5P + (k3K * Ca_C * Ca_C / ((Ca_C * Ca_C) + (kdeg * kdeg))))) s-1, Kr = 0 uM.s-1, k3K = 40 s-1, r_Palk_IP3ase = 0 1, k5P = 0.005 s-1, kdeg = 0.4 uM
   in C
11. r12: Palk_C1 [C] <=> Palk_C2 [C]
   modifier: IP3_C [C]
   rate = ((Kf * Palk_C1) - (Kr * Palk_C2))
   with Kf = (q12 * perms2pers) s-1, Kr = (q21 * perms2pers) s-1, q12 = 0.74 1, q21 = ((VP21 / (1.0 + (kp21 * (IP3_nM ^ 3.0)))) + bp21) 1, VP21 = 0.0949 1, IP3_nM = (IP3_C * uM2nM) 1, bp21 = 0.11 1, kp21 = 5e-10 1
   in C
12. r23: Palk_C2 [C] <=> Palk_C3 [C]
   modifiers: IP3_C [C], Ca_C [C]
   rate = ((Kf * Palk_C2) - (Kr * Palk_C3))
   with Kf = (q23 * perms2pers) s-1, Kr = (q32 * perms2pers) s-1, q23 = (alpha23 * p23 * P23) 1, q32 = (alpha32 * p32 * P32) 1, p32 = (((V32 / ((k32 ^ 3.0) + (Ca_nM ^ 3.0))) + b32) * ((Vm32 * (Ca_nM ^ 7.0) / ((km32 ^ 7.0) + (Ca_nM ^ 7.0))) + bm32)) 1, P32 = ((VP32 * (IP3_nM ^ 3.0) / (1.0 + (kp32 * (IP3_nM ^ 3.0)))) + bp32) 1, alpha32 = 50 1, VP32 = 3e-12 1, IP3_nM = (ip3_Palk_scale_factor * IP3_C * uM2nM) 1, bp32 = 0 1, kp32 = 1.5e-10 1, b32 = 0.005 1, km32 = 150 1, V32 = 7e+06 1, bm32 = 0.03 1, k32 = 520 1, Ca_nM = (Ca_C * uM2nM) 1, Vm32 = 1.06 1, p23 = (a23 - (((V23 / ((k23 ^ 2.0) + (Ca_nM ^ 2.0))) + b23) * ((Vm23 * (Ca_nM ^ 5.0) / ((km23 ^ 5.0) + (Ca_nM ^ 5.0))) + bm23))) 1, P23 = ((VP23 / (1.0 + (kp23 * (IP3_nM ^ 3.0)))) + bp23) 1, alpha23 = 1000 1, bp23 = 0.001 1, VP23 = 0.162 1, kp23 = 5e-09 1, Vm23 = 0.3545 1, km23 = 72 1, b23 = 2.2 1, bm23 = 0.042 1, a23 = 0.977517 1, V23 = 1.08e-06 1, k23 = 2000 1, ip3_Palk_scale_factor = 1 1
   in C
13. r24: Palk_C2 [C] <=> Palk_O4 [C]
   rate = ((Kf * Palk_C2) - (Kr * Palk_O4))
   with Kf = q24 s-1, Kr = q42 s-1, q24 = (7.84 * perms2pers) s-1, q42 = (3.6 * perms2pers) s-1
   in C
14. PIP2_buffering: PIP2_M [M] <=> boundPIP2_M [M]
   rate = ((Kf * PIP2_M) - (Kr * boundPIP2_M))
   with Kf = (( - 1.0 + foldPIP2) * speed_buffering) s-1, Kr = speed_buffering s-1, speed_buffering = 1000 s-1
   in M
15. L2beta: oxoM_EX [EX] + RGbeta_M [M] <=> RLGbeta_M [M]
   rate = (((Kf * oxoM_EX) * RGbeta_M) - (Kr * RLGbeta_M))
   with Kf = KfL2 s-1.uM-1, Kr = KrL2 s-1
   in M
16. NE_RLG: RLG_GDP_M [M] <=> RLGbeta_M [M] + GaGTP_M [M]
   rate = (Kf * RLG_GDP_M)
   with Kf = 0.65 s-1
   in M
17. NE_GaP: GaGDP_PLC_M [M] <=> GaGTP_PLC_M [M]
   rate = (4.7 * GaGDP_PLC_M)
   in M
18. PH_YFP_PIP2: PIP2_M [M] + PH_YFP_C [C] <=> PH_YFP_PIP2_M [M]
   rate = (((Kf * PIP2_M) * PH_YFP_C) - (Kr * PH_YFP_PIP2_M))
   with Kf = speed_PH_PIP2 s-1.uM-1, Kr = (KD_PH_PIP2 * speed_PH_PIP2) s-1
   in M
19. VSP: PIP2_M [M] <=> PI4P_M [M]
   rate = ((Kf * PIP2_M) - (Kr * PI4P_M))
   with Kf = (kVSP * foldPIP2) s-1, Kr = 0 s-1, kVSP = (VSPmax / (1.0 + exp((1.5 * qKT * (V - Vhalf))))) s-1, Vhalf = 0.1 V, V = (Vhold + ( - Vhold + (0.006 * (t - VSP_start) * (t > VSP_start) * (t < VSP_end)) + (0.12 * (t > VSP_start2) * (t < VSP_end2)))) V, VSPmax = (11.3 * ((t > VSP_start) * (t < VSP_end2))) s-1, qKT = -40.5898 A.s3.kg-1.m-2, VSP_end2 = 122.05 s, VSP_start = 100 s, VSP_end = 120 s, Vhold = -0.08 V, VSP_start2 = 119.95 s
   in M
20. G1beta: Gbeta_M [M] + R_M [M] <=> RGbeta_M [M]
   rate = (((Kf * Gbeta_M) * R_M) - (Kr * RGbeta_M))
   with Kf = KfG1 um2.s-1.molecules-1, Kr = KrG1 s-1
   in M
21. DAGPase: DAG_M [M] <=> PA_2AG_M [M]
   rate = (Kf * DAG_M)
   with Kf = 0.05 s-1
   in M
22. PI4K_4Pase: PI_M [M] <=> PI4P_M [M]
   rate = ((Kf * PI_M) - (Kr * PI4P_M))
   with Kf = (foldPIP2 * k4K_max) s-1, Kr = 0.003 s-1, k4K_max = 2.6e-05 s-1
   in M
23. PH_YFP_IP3: IP3_C [C] + PH_YFP_C [C] <=> IP3_PH_YFP_C [C]
   rate = (((Kf * IP3_C) * PH_YFP_C) - (Kr * IP3_PH_YFP_C))
   with Kf = speed_PH_IP3 s-1.uM-1, Kr = (KD_PH_IP3 * speed_PH_IP3) s-1
   in C
24. IP3Pase_FDH: IP3_C [C] => (nothing)
   rate = (K_IP3ase * IP3_C)
   with K_IP3ase = (0.08 * r_FDH_IP3ase) s-1, r_FDH_IP3ase = 1 s-1
   in C
25. G2beta: RL_M [M] + Gbeta_M [M] <=> RLGbeta_M [M]
   rate = (((Kf * RL_M) * Gbeta_M) - (Kr * RLGbeta_M))
   with Kf = KfG2 um2.s-1.molecules-1, Kr = KrG2 s-1
   in M
26. PLCdiss: GaGDP_PLC_M [M] <=> Ga_GDP_M [M] + PLC_M [M]
   rate = ((Kf * GaGDP_PLC_M) - ((Kr * Ga_GDP_M) * PLC_M))
   with Kf = 0.71 s-1, Kr = 0 um2.s-1.molecules-1
   in M
27. L2: oxoM_EX [EX] + RG_GDP_M [M] <=> RLG_GDP_M [M]
   rate = (((Kf * oxoM_EX) * RG_GDP_M) - (Kr * RLG_GDP_M))
   with Kf = KfL2 s-1.uM-1, Kr = KrL2 s-1
   in M
28. PLCassoc: PLC_M [M] + GaGTP_M [M] <=> GaGTP_PLC_M [M]
   rate = (((Kf * PLC_M) * GaGTP_M) - (Kr * GaGTP_PLC_M))
   with Kf = 1 um2.s-1.molecules-1, Kr = 0 s-1
   in M
29. G1: G_GDP_M [M] + R_M [M] <=> RG_GDP_M [M]
   rate = (((Kf * G_GDP_M) * R_M) - (Kr * RG_GDP_M))
   with Kf = KfG1 um2.s-1.molecules-1, Kr = KrG1 s-1
   in M
30. PIP2bindKCNQ: KCNQ_M [M] + PIP2_M [M] <=> KCNQ_PIP2_M [M]
   rate = ((Kf * PIP2_M * KCNQ_M) - (Kr * KCNQ_PIP2_M))
   with Kr = (KD_PIP2_KCNQ * Kf) s-1, Kf = speed_PIP2_KCNQ um2.molecules-1.s-1, KD_PIP2_KCNQ = KA_PIP2_KCNQ molecules.um-2, KA_PIP2_KCNQ = 2000 molecules.um-2, speed_PIP2_KCNQ = 0.05 um2.molecules-1.s-1
   in M
31. PIP2hydr: PIP2_M [M] <=> DAG_M [M] + IP3_C [C]
   modifier: GaGTP_PLC_M [M] (raises the rate)
   rate = (PIP2_M * (PLC_basal + (K_plc * foldPIP2 * GaGTP_PLC_M)))
   in M
32. IP3_dialysis: IP3_pipette [EX] <=> IP3_C [C]
   rate = ((Kf * IP3_pipette) - (Kr * IP3_C))
   with Kf = (0.015 * (t > start) * k_pipette) molecules.um-2.s-1.uM-1, Kr = (0.015 * (t > start) * k_pipette) molecules.um-2.s-1.uM-1, k_pipette = 0 s-1
   in M
33. GTPase_GaP: GaGTP_PLC_M [M] <=> GaGDP_PLC_M [M]
   rate = (15.0 * GaGTP_PLC_M)
   in M
34. Oxo_appl: OxoM_conc_EX [EX] <=> oxoM_EX [EX]
   rate = ((Kf * OxoM_conc_EX) - (Kr * oxoM_EX))
   with Kf = (50.0 * (t > start) * (t < end)) s-1, Kr = (50.0 * (t > end)) s-1
   in EX
35. G2: G_GDP_M [M] + RL_M [M] <=> RLG_GDP_M [M]
   rate = (((Kf * G_GDP_M) * RL_M) - (Kr * RLG_GDP_M))
   with Kf = KfG2 um2.s-1.molecules-1, Kr = KrG2 s-1
   in M
36. reconstitution: Gbeta_M [M] + Ga_GDP_M [M] <=> G_GDP_M [M]
   rate = (Kf * Gbeta_M * Ga_GDP_M)
   with Kf = 1 um2.molecules-1.s-1
   in M
37. C1bindDAG: DAG_M [M] + C1_dom_C [C] <=> C1_DAG_M [M]
   rate = (((Kf * DAG_M) * C1_dom_C) - (Kr * C1_DAG_M))
   with Kf = speed_DAG_C1 s-1.uM-1, Kr = (KD_DAG_C1 * speed_DAG_C1) s-1
   in M
38. VSP_5P_PIP3: PIP3 [M] <=> PI3_4_P2 [M]
   rate = ((Kf * PIP3) - (Kr * PI3_4_P2))
   with Kf = (kVSP_PIP3 * foldPIP2) s-1, Kr = 0 s-1, kVSP_PIP3 = (VSP_PIP3max / (1.0 + exp((1.5 * qKT * (V - Vhalf_PIP3))))) s-1, VSP_PIP3max = (2.0 * ((t > VSP_start) * (t < VSP_end2))) s-1, V = (Vhold + ( - Vhold + (0.006 * (t - VSP_start) * (t > VSP_start) * (t < VSP_end))) + (0.12 * (t > VSP_start2) * (t < VSP_end2))) V, Vhalf_PIP3 = 0.1 V, qKT = -40.5898 A.s3.kg-1.m-2, VSP_end2 = 122.05 s, VSP_start = 100 s, VSP_end = 120 s, Vhold = -0.08 V, VSP_start2 = 119.95 s
   in M
39. PI3K_PTEN: PIP2_M [M] <=> PIP3 [M]
   rate = ((Kf * PIP2_M) - (Kr * PIP3))
   with Kf = 0.007 s-1, Kr = (0.009 * foldPIP2) s-1
   in M
40. TAPP1_binding: TAPP1_dom_C [C] + PI3_4_P2 [M] <=> TAPP1_PI34P2_M [M]
   rate = (((Kf * TAPP1_dom_C) * PI3_4_P2) - (Kr * TAPP1_PI34P2_M))
   with Kf = speed_TAPP1_PI34P2 s-1.uM-1, Kr = (KD_TAPP1_PI34P2 * speed_TAPP1_PI34P2) s-1, speed_TAPP1_PI34P2 = 1 s-1.uM-1, KD_TAPP1_PI34P2 = 0.1 uM
   in M
41. PH_Btk_binding: PH_Btk_dom_C [C] + PIP3 [M] <=> PH_Btk_PIP3_M [M]
   rate = (((Kf * PH_Btk_dom_C) * PIP3) - (Kr * PH_Btk_PIP3_M))
   with Kf = speed_PH_Btk_PIP3 s-1.uM-1, Kr = (KD_PH_Btk * speed_PH_Btk_PIP3) s-1, speed_PH_Btk_PIP3 = 1 s-1.uM-1, KD_PH_Btk = 0.3 uM
   in M
42. PI3K_on_PIP4P: PI3_4_P2 [M] <=> PI4P_M [M]
   rate = ((Kf * PI3_4_P2) - (Kr * PI4P_M))
   with Kf = (7.5E-4 * foldPIP2) s-1, Kr = 2e-05 s-1
   in M
43. P4M_PI4P_binding: P4M_dom_C [C] + PI4P_M [M] <=> P4M_PI4P_M [M]
   rate = (((Kf * P4M_dom_C) * PI4P_M) - (Kr * P4M_PI4P_M))
   with Kf = speed_P4M_PI4P s-1.uM-1, Kr = (KD_P4M_PI4P * speed_P4M_PI4P) s-1, speed_P4M_PI4P = 1 s-1.uM-1, KD_P4M_PI4P = 1.5 uM
   in M
44. VSP_3P_PIP3: PIP3 [M] <=> PIP2_M [M]
   rate = ((Kf * PIP3) - (Kr * PIP2_M))
   with Kf = (kVSP_5P_PIP3 * foldPIP2) s-1, Kr = 0 s-1, kVSP_5P_PIP3 = (VSP_5P_PIP3max / (1.0 + exp((1.5 * qKT * (V - Vhalf_PIP3))))) s-1, V = (Vhold + ( - Vhold + (0.006 * (t - VSP_start) * (t > VSP_start) * (t < VSP_end))) + (0.12 * (t > VSP_start2) * (t < VSP_end2))), Vhalf_PIP3 = 0.1, VSP_5P_PIP3max = (0.2 * ((t > VSP_start) * (t < VSP_end2))) s-1, qKT = -40.5898, VSP_end = 120 s, Vhold = -0.08, VSP_start2 = 119.95 s, VSP_end2 = 122.05 s, VSP_start = 100 s
   in M
45. PIPKIgamma_PIP: PI4P_M [M] <=> PIP2_M [M]
   rate = ((Kf * PI4P_M) - (Kr * PIP2_M))
   with Kf = (kPIPKIgamma * foldPIP2) s-1, Kr = 0 s-1, kPIPKIgamma = (PIPKIgamma_max / (1.0 + exp((1.5 * qKT * (V - Vhalf))))) s-1, PIPKIgamma_max = (0.0 * ((t > VSP_start) * (t < VSP_end2))) s-1, Vhalf = 0.1 V, V = (Vhold + ( - Vhold + (0.006 * (t - VSP_start) * (t > VSP_start) * (t < VSP_end)) + (0.12 * (t > VSP_start2) * (t < VSP_end2)))) V, qKT = -40.5898 A.s3.kg-1.m-2, VSP_end = 120 s, Vhold = -0.08 V, VSP_start2 = 119.95 s, VSP_end2 = 122.05 s, VSP_start = 100 s
   in M
46. PIPKIgamma_PI34P2: PI3_4_P2 [M] <=> PIP3 [M]
   rate = ((Kf * PI3_4_P2) - (Kr * PIP3))
   with Kf = (kPIPKIgamma_PI34P2 * foldPIP2) s-1, Kr = 0 s-1, kPIPKIgamma_PI34P2 = (PIPKIgamma_PI34P2_max / (1.0 + exp((1.5 * qKT * (V - Vhalf))))) s-1, Vhalf = 0.1 V, V = (Vhold + ( - Vhold + (0.006 * (t - VSP_start) * (t > VSP_start) * (t < VSP_end)) + (0.12 * (t > VSP_start2) * (t < VSP_end2)))) V, qKT = -40.5898 A.s3.kg-1.m-2, PIPKIgamma_PI34P2_max = (0.0 * ((t > VSP_start) * (t < VSP_end2))) s-1, VSP_end2 = 122.05 s, VSP_start = 100 s, VSP_end = 120 s, Vhold = -0.08 V, VSP_start2 = 119.95 s
   in M
47. VSP_3P_PI34P2: PI3_4_P2 [M] <=> PI4P_VSPbound [M]
   rate = ((Kf * PI3_4_P2) - (Kr * PI4P_VSPbound))
   with Kf = (kVSP_PI34P2 * foldPIP2) s-1, Kr = 0 s-1, kVSP_PI34P2 = (VSP_PI34P2max / (1.0 + exp((1.5 * qKT * (V - Vhalf_PI34P2))))) s-1, Vhalf_PI34P2 = 0.1 V, V = (Vhold + ( - Vhold + (0.006 * (t - VSP_start) * (t > VSP_start) * (t < VSP_end))) + (0.12 * (t > VSP_start2) * (t < VSP_end2))) V, VSP_PI34P2max = (0.25 * ((t > VSP_start) * (t < VSP_end2))) s-1, qKT = -40.5898 A.s3.kg-1.m-2, VSP_end2 = 122.05 s, VSP_start = 100 s, VSP_end = 120 s, Vhold = -0.08 V, VSP_start2 = 119.95 s
   in M
48. PI4P_VSPbound_release: PI4P_VSPbound [M] <=> PI4P_M [M]
   rate = ((Kf * PI4P_VSPbound) - (Kr * PI4P_M))
   with Kf = (5.0 * (t > VSP_end3)) s-1, Kr = 0 s-1, VSP_end3 = 122.05 s
   in M
49. RyR_Palk: Ca_C [C] <=> Ca_Ca_store [Ca_store]
   rate = - (r_Palk * Palk_kRyR * PRyR * (Ca_Ca_store - Ca_C))
   with Palk_kRyR = 0.01 um.s-1, PRyR = (winf * (1.0 + ((Ca_C ^ 3.0) / (Kb ^ 3.0))) / (1.0 + ((Ka ^ 4.0) / (Ca_C ^ 4.0)) + ((Ca_C ^ 3.0) / (Kb ^ 3.0)))) 1, Ka = 0.372 uM, Kb = 0.636 uM, winf = ((1.0 + ((Ka ^ 4.0) / (Ca_C ^ 4.0)) + ((Ca_C ^ 3.0) / (Kb ^ 3.0))) / (1.0 + (1.0 / Kc) + ((Ka ^ 4.0) / (Ca_C ^ 4.0)) + ((Ca_C ^ 3.0) / (Kb ^ 3.0)))) 1, Kc = 0.0057 1
   in ERM
50. leak_Palk: Ca_C [C] <=> Ca_Ca_store [Ca_store]
   rate = - (r_Palk * Palk_ker * (Ca_Ca_store - Ca_C))
   with Palk_ker = 0.0001554 um.s-1
   in ERM
51. SERCA_Palk: Ca_C [C] <=> Ca_Ca_store [Ca_store]
   rate = (Palk_Vserca * r_Palk * (Ca_C ^ 2.0) / ((Kserca ^ 2.0) + (Ca_C ^ 2.0)))
   with Palk_Vserca = 1e-12 uM.um.s-1, Kserca = 0.4 uM
   in ERM
52. KCNQ2/3: K_EX [EX] <=> K_C [C]
   modifier: KCNQ_PIP2_M [M]
   rate = 0.0
   with carrierValence = 1 1, Popen = 0.5 1, surface = 1500 um2, drivingf = 0.055 V, Hill_gating = 2 1, conductance = 6.5 1.0E-12 S
   in M
53. ER_leak_flux_FDH: Ca_C [C] <=> Ca_Ca_store [Ca_store]
   rate = - (r_FDH * vL * (1.0 - (Ca_C / Ca_Ca_store)) * r_FDH)
   with vL = 0 uM.um.s-1
   in ERM
54. IP3R_flux_FDH: Ca_C [C] <=> Ca_Ca_store [Ca_store]
   modifier: IP3_C [C]
   rate = - (r_FDH * Jmax2 * (1.0 - (Ca_C / Ca_Ca_store)) * pow((h * IP3_C * Ca_C / (IP3_C + KD_IP3_IP3R) / (Ca_C + KD_act_Ca_IP3R)),3.0))
   with Jmax2 = 200 uM.um.s-1
   in ERM
55. SERCA_flux_FDH: Ca_C [C] <=> Ca_Ca_store [Ca_store]
   rate = (r_FDH * vP * (Ca_C ^ 2.0) / ((kP ^ 2.0) + (Ca_C ^ 2.0)))
   with kP = 1.3 uM, vP = 0.3 uM.um.s-1
   in ERM
56. IP3R_Palk: Ca_C [C] <=> Ca_Ca_store [Ca_store]
   modifier: Palk_O4 [C]
   rate = - (r_Palk * Palk_kIP3R * Palk_O4 * removeuM * (Ca_Ca_store - Ca_C))
   with Palk_kIP3R = 0.04 um.s-1
   in ERM

Parameters
KfL1 = (KrL1 / KL1) uM-1.s-1; KrL1 = 5.55556 s-1; KfG1 = (0.1 * KfG2) um2.molecules-1.s-1; KfG2 = 0.0026666 um2.molecules-1.s-1; KrG2 = 0.68 s-1; KfL2 = KfL1 uM-1.s-1; KrL2 = (KL2 * KfL2) s-1; allRL = (RL_M + RLG_GDP_M + RLGbeta_M) molecules.um-2; KrG1 = (KfG1 * KG1) s-1; alpha = 100 1; KL1 = 2 uM; KL2 = (KL1 / alpha) uM
KG1 = (KG2 * alpha) molecules.um-2; KG2 = (KrG2 / KfG2) molecules.um-2; allRGbeta = (RG_GDP_M + RLG_GDP_M + RLGbeta_M + RGbeta_M) molecules.um-2; allGabg = (G_GDP_M + RG_GDP_M + RLG_GDP_M) molecules.um-2; allGaPLC = (GaGTP_PLC_M + GaGDP_PLC_M) molecules.um-2; allPIP2M = (PIP2_M + KCNQ_PIP2_M + PH_YFP_PIP2_M + boundPIP2_M) molecules.um-2; allPH_cytoplasm = (PH_YFP_C + IP3_PH_YFP_C) uM; speed_PH_PIP2 = 1 uM-1.s-1; KD_PH_PIP2 = 2 uM; speed_PH_IP3 = 10 uM-1.s-1; KD_PH_IP3 = 0.1 uM; K_plc = 0.2 um2.molecules-1.s-1
PLC_basal = 0 s-1; start = 0 s; end = 0 s; foldPIP2 = 3 1; KD_act_Ca_IP3R = 0.2 uM; KD_IP3_IP3R = 0.1 uM; IP3R = pow((h * IP3_C * Ca_C / (IP3_C + KD_IP3_IP3R) / (Ca_C + KD_act_Ca_IP3R)),3.0) 1; KD_DAG_C1 = 0.2 uM; speed_DAG_C1 = 10 uM-1.s-1; activePKC = (DAG_M * PIP2_M / ((DAG_M + (1000.0 * KD_DAG_C1)) * (PIP2_M + (1000.0 * KD_PH_PIP2)))) 1; h = (noninactiveIP3R / (noninactiveIP3R + inactiveIP3R)) 1; stim_4k = (stim_4k_max / (1.0 + exp( - (277.77777777777777 * ( - 0.0175 + OxoMforKinases))))) s-1
stim_4k_max = 0.0023647 s-1; stim_5K_max = 0.1819 s-1; stim_5k = (stim_5K_max / (1.0 + exp( - (277.77777777777777 * ( - 0.0175 + OxoMforKinases))))) s-1; tau_stim_onset = 1 s; tau_stim_recovery = 5 s; k5k_base = 0.0181 s-1; OxoMforKinases = 0 uM; all_IP3 = (IP3_C + IP3_LibraVIII_C + IP3_PH_YFP_C) uM; r_FDH = 1 1; r_Palk = 0 1; perms2pers = 1000 s-1; uM2nM = 1000 uM-1
removeuM = 1 uM-1